# FOXO6
Type: protein
Organism: Homo sapiens
Identifier: A8MYZ6
Protein name: Forkhead box protein O6

Targets:
1. FOXO6 increases the expression of FBXO32 by transcriptional regulation (indirect). PMID 21798082
2. FOXO6 increases the expression of IDH1 by transcriptional regulation. PMID 25648147
3. FOXO6 increases the expression of TRIM63 by transcriptional regulation (indirect). PMID 21798082